Caption: Metabolic network graph of enzyme sequences involved in PHN degradation pathway. The width of the line is determined by the number of hits that the corresponding genome contains, while the line type varies according to the threshold of sequence identity used in the search.
Paper: Design and evaluation of synthetic bacterial consortia for optimized phenanthrene degradation through the integration of genomics and shotgun proteomics. Marianela Macchi, et al. Biotechnol Rep (Amst). 2021 Mar;29:e00588. PMC7809168, F3
Pathway figure: Metabolic network graph of enzyme sequences involved in PHN degradation pathway
